A compound

Properties
Formula: C10H15N6O6P
Exact mass: 346.0791
Mol weight: 346.24

Reactions
N6-Succino-2-amino-2'-deoxyadenylate <=> this compound + Fumarate (R12851, EC 4.3.2.2)
this compound + ATP <=> dZDP + ADP (R12852, EC 2.7.4.8)

Pathways
Purine metabolism (map00230)

Name of this compound: dZMP
KEGG compound C22441
Also called: 2-Amino-2'-deoxyadenosine 5'-monophosphate

Cross-references
PubChem: 497619800
PDB-CCD: 1AP[PDBj]
